Candidate Homo sapiens genes, from OCR of the figure and alias matching: CD22, CD72, CD19, GC, PRMT3, LYN, BCR, STAT3, MST1, IGF1, INS

Caption: Based on WGCNA, we explored the correlations among gene modules and all possible variables, with particular interest in those related to age. We identified 33 modules, including two gene modules (blue and royal-blue) significantly related to age (). The positive age-related blue module (R2=0.64, P=0.0008) contained 1 375 core genes, 906 of which were age-related DEGs. These core genes were also significantly enriched in the FoxO signaling pathway, B cell receptor signaling pathway, platelet activation, and innate immunity (Supplementary Table S3). Multiple genes showed very strong connections (weight>0.42) to FOXO3 and FOXO4 by WGCNA (Supplementary Figure S4). The royal-blue module contained 384 genes that were negatively associated (R2=–0.58, P=0.003) with advancing age, including 144 DEGs related to age. The genes in the royal-blue module were mainly related to ribosome (KEGG:03010) and spliceosome (KEGG:03040) (Supplementary Table S4).
Paper: Effects of aging on gene expression in blood of captive Tibetan macaques (Macaca thibetana) and comparisons with expression in humans . Chao-Chao Yan, et al. Zool Res. 2020 Sep 18;41(5):557-563. PMC7475009, F1
Pathway figure: Based on WGCNA, we explored the correlations among gene modules and all possible variables, with particular interest in those related to age
